Organism: Escherichia coli K-12 MG1655
Source: RegulonDB 14.5
Location: 2562111-2563117, forward strand
Promoter sequences: the transcription start is the capital letter

Genes in order:
1. yffO (b2446): CPZ-55 prophage; uncharacterized protein YffO
2. yffP (b2447): CPZ-55 prophage; uncharacterized protein YffP

Transcription units:
- yffO, yffP, from promoter yffOp (sigma38), start -58 from yffO, sequence acgccaaaattagcgctgaattaatgggtaattattgcggtttttgtcaattttcaacctCaattcttgcgaaaaatggca. Weak evidence, PMID 21398637.

Operon: yffO-yffP
